Candidate Homo sapiens genes, from OCR of the figure and alias matching: SLC7A2, GIT2, TRPV5, TMED7, LINC01194, MSX2

Caption: Schematic diagram of biosynthetic pathways of sclareol in Y. lipolytica
Paper: Combinatorial metabolic engineering of Yarrowia lipolytica for high-level production of the plant-derived diterpenoid sclareol. Jiang Chen, et al. Microb Cell Fact. 2025;24(NA). PMC12082891, F1
Pathway figure: Biosynthetic pathways of sclareol in Y
